Possible Homo sapiens genes, matched automatically to the figure's text: LIG4, RAD51, RAD52

Caption: Approaches for enhancing homologous recombination (HR) and gene targeting (GT) frequency in plants. (A) Sequence-specific nucleases can induce double-strand breaks (DSBs) at target loci. These nucleases include I-SceI, TALENs (TALE repetitive domain with FokI), ZFNs (Zinc-finger binding domain with FokI), Cas9, Cas12a, and Cas9 fusion proteins (Cas9-CtIP, Cas9-RAD52, and Cas9-Vir2). (B) Methods that can increase the dosage of donor templates in plants, encompassing biolistic, carbon nanotubes (CNTs), and geminivirus-based replicons (GVRs). (C) Modifications of donor template structure that result in higher HR efficiency. Altering the donor template symmetricity, labeling the 5′ or 3′ end of the donor template using phosphorothioate linkages or biotin, and attaching the donor template with histones as “mini-chromatin” can improve GT efficiency in plant cells. (D) Improved GT efficiency by genetic manipulation of the NHEJ and HR pathways. Knockout mutations in NHEJ pathway genes Ku70, Ku80, and Lig4, and the overexpression of HDR pathway genes RAD51, RAD52, and RAD54 can enhance HR efficiency in plants. (E) Strategies for bringing donor templates to target loci. These strategies include in planta gene targeting, delivery of the donor templates to the DSB during cell cycle phases when HDR occurs, conjugating the gRNA with the donor template, and attaching the donor template with the nuclease. (F) Environmental factors and hormones that alter HR efficiency. *Designates phosphorothioate modification at the end in donor template.
Paper: Enhancing HR Frequency for Precise Genome Editing in Plants. Hao Chen, et al. Front Plant Sci. 2022;13:883421. PMC9113527, F1
Pathway figure: Enhancing HR Frequency for Precise Genome Editing in Plants
